Target: AMY2A
Organism: Homo sapiens
Identifier: P04746
Protein name: Pancreatic alpha-amylase

Regulation collected from pathway and interaction resources:
1. Binding partners, no direction known: GP2 [HPRD, SPIKE; PMID 1284286, 16189514]

Intercellular roles and location: extracellular, receptor, secreted